Reaction: biotin:apo-[3-methylcrotonoyl-CoA:carbon-dioxide ligase (ADP-forming)] ligase (AMP-forming)
KEGG reaction R04604

Equation:
ATP + Biotin + Apo-[3-methylcrotonoyl-CoA:carbon-dioxide ligase (ADP-forming)] <=> AMP + Diphosphate + [3-Methylcrotonoyl-CoA:carbon-dioxide ligase (ADP-forming)]

Compounds:
- ATP (C00002, C10H16N5O13P3)
- Diphosphate (C00013, H4P2O7)
- AMP (C00020, C10H14N5O7P)
- Biotin (C00120, C10H16N2O3S)
- [3-Methylcrotonoyl-CoA:carbon-dioxide ligase (ADP-forming)] (C04801, C17H27N5O4SR2)
- Apo-[3-methylcrotonoyl-CoA:carbon-dioxide ligase (ADP-forming)] (C04827, C7H13N3O2R2)

Substrate-product pairs:
- Biotin / [3-Methylcrotonoyl-CoA:carbon-dioxide ligase (ADP-forming)] (RC00090)
- [3-Methylcrotonoyl-CoA:carbon-dioxide ligase (ADP-forming)] / Apo-[3-methylcrotonoyl-CoA:carbon-dioxide ligase (ADP-forming)] (RC00096)

Enzymes:
- biotin---[methylcrotonoyl-CoA-carboxylase] ligase (EC 6.3.4.11)

Comment:
- two-step reaction (see R01074 + R05145)
- R05145 and R01074 are general reactions

Cross-references:
- RHEA: 24379
